A KEGG ortholog group

## Functional classification
* KEGG Orthology (KO) > Brite Hierarchies > Protein families: signaling and cellular processes > Pattern recognition receptors
* Pattern recognition receptors > Cytoplasmic pattern recognition receptors > NOD-like receptors

The ortholog described above: NLR family CARD domain containing 5
KEGG ortholog K22615
Symbol: NLRC5, NOD4

## Genes in model organisms
* Homo sapiens (human): NLRC5
* Mus musculus (house mouse): Nlrc5
* Rattus norvegicus (rat): Nlrc5
* Danio rerio (zebrafish): nlrc5

## References
* Cui J et al. NLRC5 negatively regulates the NF-kappaB and type I interferon signaling pathways. Cell 141:483-96 (2010) doi:10.1016/j.cell.2010.03.040
